# Oxybuprocaine (INN)
KEGG drug D08319
Also called: Monofree oxybuprocaine (TN)

Properties:
* Formula: C17H28N2O3
* Exact mass: 308.2100
* Mol weight: 308.42

Efficacy:
* Anesthetic (local)

Targets:
* SCN1A
* SCN2A
* SCN3A
* SCN4A
* SCN5A
* SCN8A
* SCN9A
* SCN10A
* SCN11A

Pathways of the targets:
* Dopaminergic synapse (hsa04728)

Class:
* Neuropsychiatric agent
* DG02030  Anesthetics
* DG01675  Local anesthetic

Classification:
* Anatomical Therapeutic Chemical (ATC) classification > D DERMATOLOGICALS > D04 ANTIPRURITICS, INCL. ANTIHISTAMINES, ANESTHETICS, ETC. > D04A ANTIPRURITICS, INCL. ANTIHISTAMINES, ANESTHETICS, ETC. > D04AB Anesthetics for topical use > D04AB03 Oxybuprocaine
* Anatomical Therapeutic Chemical (ATC) classification > S SENSORY ORGANS > S01 OPHTHALMOLOGICALS > S01H LOCAL ANESTHETICS > S01HA Local anesthetics > S01HA02 Oxybuprocaine
* Drug groups > Neuropsychiatric agent > DG02030  Anesthetics > DG01675  Local anesthetic > DG00392  Oxybuprocaine
* Target-based classification of drugs > Ion channels > Voltage-gated ion channels > Sodium channels > SCN1A
* Target-based classification of drugs > Ion channels > Voltage-gated ion channels > Sodium channels > SCN2A
* Target-based classification of drugs > Ion channels > Voltage-gated ion channels > Sodium channels > SCN3A
* Target-based classification of drugs > Ion channels > Voltage-gated ion channels > Sodium channels > SCN4A
* Target-based classification of drugs > Ion channels > Voltage-gated ion channels > Sodium channels > SCN5A
* Target-based classification of drugs > Ion channels > Voltage-gated ion channels > Sodium channels > SCN8A
* Target-based classification of drugs > Ion channels > Voltage-gated ion channels > Sodium channels > SCN9A
* Target-based classification of drugs > Ion channels > Voltage-gated ion channels > Sodium channels > SCN10A
* Target-based classification of drugs > Ion channels > Voltage-gated ion channels > Sodium channels > SCN11A

Comment:
* ATC code: D04AB03 S01HA02
* Chemical structure group: DG00392
* Product (DG00392): D01768<JP>

Cross-references:
* CAS: 99-43-4
* PubChem: 96025006
* ChEBI: 309594
* LigandBox: D08319
* J-GLOBAL: J4.969G
